Pathway figure: Reaction pathway for the formation of lactulose and lactobionic acid via isomerization and dehydrogenation, respectively
Paper: One-Pot Synthesis of Lactose Derivatives from Whey Permeate. Maryam Enteshari, et al. Foods. 2020 Jun;9(6):784. PMC7353541, F1
